# PcaR regulon

Organism: Pseudomonas putida KT2440
Source: CollecTF

Repressed targets (3):
- PP_1375: site GTTCGATAATCGCAC at NC_002947.3:1566275-1566289, EMSA, Primer Extension assay, Random mutagenesis, Visual sequence inspection, PMID 8083169
Operon PP_3951 to PP_3952
  - PP_3951: site GTTCGATAATCGCAC at NC_002947.3:4457196-4457210, Beta-gal reporter assay, PMID 8376330
  - PP_3952

Regulator gene: Q88N41
